Protein: Ezh2 (enhancer of zeste 2 polycomb repressive complex 2 subunit)
Organism: Mus musculus
Source: PhosphoSitePlus regulatory sites
Protein type: EC 2.1.1.43; METHYLTRANSFERASE; Methyltransferase; Methyltransferase, protein lysine
UniProt: Q61188

Modified sites with a known effect (6):
- T345 phosphorylation: LTAERIKtPPKRPGG | function: protein degradation; molecular association, regulation | other binding: RNA (induced) | PMID 21123648; 30305391
- T367 phosphorylation: NNSSRPStPTISVLE | function: protein stabilization; molecular association, regulation; methylation; intracellular localization; protein conformation | process: carcinogenesis, induced; cell growth, induced; transcription, altered | protein binding: SUZ12 (induced); EED (induced) | note: induces H3 methylation | PMID 37069142
- K376 ubiquitylation: TISVLESkDTDSDRE | function: protein degradation | PMID 36906655
- T416 phosphorylation: EANSRCQtPIKMKPN | function: activity, induced | process: carcinogenesis, induced | note: supresses ER alpha expression | PMID 31704972
- T487 phosphorylation: VPTEDVDtPPRKKKR | function: protein degradation | PMID 30305391
- Y696 phosphorylation: HSVNPNCyAKVMMVN | domain SET | function: molecular association, regulation; enzymatic activity, inhibited | process: carcinogenesis, induced; cell growth, induced; apoptosis, inhibited; transcription, induced; signaling pathway regulation | protein binding: H3 (disrupted); POLR2A (induced) | note: Regulation of Src/EZH2/c-Jun pathway;  inhibits methyl transferase activity | PMID 32461334
